Genetic Mutations of Pancreatic Cancer and Genetically Engineered Mouse Models
Genetic Mutations of Pancreatic Cancer and Genetically Engineered Mouse Models. Yuriko Saiki, et al. Cancers (Basel). 2022 Jan;14(1):71. PMC8750056, F2

The RAF/MEK/ERK and PI3K/AKT signaling pathways. Receptor tyrosine kinases (RTKs) integrate signals from extracellular growth factors to recruit guanine nucleotide exchange factors (GEFs), which promote the exchange of GDP for GTP on Ras. In its GTP-bound state, RAS activates downstream effector pathways, including the RAF/MEK/ERK and PI3K/AKT pathways. GTPase activating proteins (GAPs) promote the hydrolysis of Ras-GTP to Ras-GDP, thereby downregulating both Raf/MAPK and PI3K signaling. The PI3K pathway is negatively regulated by phosphatases such as PTEN. Dual-specificity phosphatase 6 (DUSP6) negatively regulates MAPK signaling by dephosphorylating ERK. Mutant forms of RAS are resistant to GAP-mediated GTPase stimulation and are locked permanently in the GTP-bound active state, resulting in continuous stimulation of the MAPK cascade without ligand binding. A solid red circle indicates a ligand for RTK.

Automatic matches of the figure's words to Homo sapiens gene names (unchecked): GRB2, DUSP6, PI3, PTEN
Automatic matches of the figure's words to Mus musculus gene names (unchecked): ras, Grb2, Dusp6, Pten
